# Arpp19 (cAMP-regulated phosphoprotein 19)

Organism: Mus musculus
Source: PhosphoSitePlus regulatory sites

Modified sites with a known effect (1):
- S62 phosphorylation: KGQKYFDsGDYNMAK | domain Endosulfine | function: enzymatic activity, inhibited | note: inhibits PP2A activity | PMID 28167675

Protein type: Cell cycle regulation; Phosphatase, regulatory subunit
UniProt: P56212
